PAK1 (Homo sapiens): relations recorded in Comparative Toxicogenomics Database
Pathway Commons computed the links between genes from records about chemicals. Many just mean that two genes share a chemical or a treatment in the cited papers.

PAK1 catalyses a step that precedes the step catalysed by IL1B [PMID 12855698].
PAK1 changes the state of ATP5PF [PMID 12855698, 15949477]; BCL2 [PMID 12855698, 17136320]; BID [PMID 12855698, 19464277, 23660334]; CASP3 [PMID 12855698, 19464277, 23660334, 26884717]; IL2 [PMID 12855698, 22429591]; MMP2 [PMID 11929863, 12855698, 17561096]; PARP1 [PMID 12855698, 24100277]; PRNP [PMID 12855698, 19697239]; PTK2 [PMID 12855698, 16124896, 17888894, 19464277, 22440610, 22710416 and 2 more]; TP53 [PMID 12855698, 17136320, 22886373].
PAK1 controls consumption of ethanol [PMID 12855698].
PAK1 controls production of reactive oxygen species [PMID 12855698].
PAK1 has its expression controlled by ARHGDIB [PMID 36793247]; FGF2 [PMID 37664457]; IGF1R [PMID 23094148]; NOG [PMID 27188386].
PAK1 has its state changed by VEGFA.
PAK1 is affected by 17beta-estradiol [PMID 23094148]; 5-azacytidine [PMID 20823114]; Copper [PMID 20971185]; FR900359 [PMID 37730182]; Glyphosate [PMID 31295307]; N(alpha)-methyl-L-tryptophan [PMID 31054353]; N-methyl-4-phenylpyridinium [PMID 12710931]; Resveratrol [PMID 20133117, 23298290, 23557933]; Sulfates [PMID 25395096]; all-trans-retinoic acid [PMID 15498508, 33167477]; axitinib [PMID 27044328]; benzo[a]pyrene [PMID 27901495]; benzo[a]pyrene diol epoxide I [PMID 30011042]; birabresib [PMID 35486664]; bisphenol A [PMID 29275510, 31601247]; cadmium atom [PMID 22562489]; caffeine [PMID 35688186]; cisplatin [PMID 27594783]; cyclosporin A [PMID 25562108]; diallyl disulfide [PMID 36793247]; dorsomorphin [PMID 27188386]; doxorubicin [PMID 29803840]; fonofos [PMID 22847954]; hydrogen peroxide [PMID 21179406]; ivermectin [PMID 32959892].
PAK1 is affected by methylmercury chloride [PMID 28001369]; nickel atom [PMID 23195993, 25583101]; paracetamol [PMID 29067470]; parathion [PMID 22847954]; phenylmercury acetate [PMID 26272509, 27188386]; quercetin [PMID 25971889]; sodium arsenite [PMID 32844245]; sunitinib [PMID 31533062]; tamibarotene [PMID 15498508]; tebuconazole [PMID 30458266]; terbufos [PMID 22847954]; valproic acid [PMID 15901671, 23179753, 24383497, 24935251, 25979313, 26272509 and 2 more].